SynGO synapse annotation of Arhgef7
Organism: Rattus norvegicus
Type: Gene Ontology causal activity model
Rationale: Background: IntDen=the product of an area and the average gray value within that area [Fig.2: "The density and IntDen of GFP-actin and Syn-RFP clusters are increased following ALLN treatment" - "Together, these results demonstrate that ALLN treatment enhances the accumulation of actin at discrete sites along the axon and mediates the recruitment of SVs to these sites."] Fig.5: "The IntDen of synaptic GFP-actin clusters is decreased in neurons with reduced β-pix activity." Fig.6: "The localization of synaptic vesicles at synapses is disrupted in neurons with reduced β-pix activity". Experimental description: - "To suppress expression of endogenous β-pix, three interfering RNA oligonucleotides against rat β-pix (Invitrogen) were transiently transfected into rat hippocampal neurons. " Species of neurons is therefore rat.

Annotated activities:
1. activity of Arhgef7 [PMID 22114281]
   part of: presynaptic actin cytoskeleton organization (occurs in hippocampal formation) [PMID 22114281]

Gene products: Arhgef7